Pathway figure: Ataxia-telangiectasia mutated activation mediates tumor necrosis factor-alpha induced MMP-13 up-regulation and metastasis in lung cancer cells
Paper: Ataxia-telangiectasia mutated activation mediates tumor necrosis factor-alpha induced MMP-13 up-regulation and metastasis in lung cancer cells. Hong Qiong Yan, et al. Oncotarget. 2016 Sep 20;7(38):62070-62083. PMC5308711, F8
Possible Mus musculus genes, matched automatically to the figure's text: Traf2, Rip, Atm

Caption: ATM, which could be activated by TNF-α in autocrine or paracrine manner, up-regulate MMP-13 expression via ERK/p38-NF-κB pathway and thereby augment lung cancer metastasis.
